Alendronic acid Drug Metabolism (SMP0130694, PW132362)

Organism: Homo sapiens
Category: Metabolite Pathway / Metabolic

Summary
Alendronic acid is a drug that is not metabolized by the human body as determined by current research and biotransformer analysis. Alendronic acid passes through the liver and is then excreted from the body mainly through the kidney.

Proteins
Solute carrier organic anion transporter family member 1B1 (SLCO1B1, Q9Y6L6)

Compounds and other labels in the diagram
Alendronic acid; Liver

References
PMID 29126136, PMID 10358072, PMID 10601278, PMID 10644574